Protein lipoylation via endogenous pathway in Salmonella heidelberg (strain SL476)

Class: Protein modification

Sub-pathway: protein N(6)-(lipoyl)lysine from octanoyl-[acyl-carrier-protein]
Step 2 of 2: Lipoyl synthase, gene lipA (SeHA_C0748), UniProt B4TAI5, EC 2.8.1.8
  [[Fe-S] cluster scaffold protein carrying a second [4Fe-4S](2+) cluster] + N(6)-octanoyl-L-lysyl-[protein] + 2 oxidized [2Fe-2S]-[ferredoxin] + 2 S-adenosyl-L-methionine + 4 H(+) = [[Fe-S] cluster scaffold protein] + N(6)-[(R)-dihydrolipoyl]-L-lysyl-[protein] + 4 Fe(3+) + 2 hydrogen sulfide + 2 5'-deoxyadenosine + 2 L-methionine + 2 reduced [2Fe-2S]-[ferredoxin] [RHEA:16585]
  Cofactors: [4Fe-4S] cluster
  Location: Cytoplasm
  Function: Catalyzes the radical-mediated insertion of two sulfur atoms into the C-6 and C-8 positions of the octanoyl moiety bound to the lipoyl domains of lipoate-dependent enzymes, thereby converting the octanoylated domains into lipoylated derivatives.
  Evidence for the pathway: by sequence model
